Lysine degradation in Acetobacter fabarum
Subsystem of Ankrah2021 - Genome scale metabolic model of Drosophila gut microbe Acetobacter fabarum (BioModels MODEL2002040002), a genome-scale metabolic model of Acetobacter fabarum. It holds 1 reaction and 1 gene.

- L-Lysine <-> (3S)-3,6-Diaminohexanoate in the cytoplasm. Lysine 2,3-aminomutase (EC 5.4.3.2), encoded by HK20_03405.